Pathway figure: Revised FR-900098 pathway
Paper: Deciphering the Late Biosynthetic Steps of Antimalarial Compound FR-900098. Tyler W. Johannes, et al. Chem Biol. ;17(1):57. PMC2819980, F4

Caption: Revised FR-900098 pathway. Each of the final steps in the FR-900098 biosynthetic pathway has been demonstrated in vitro using purified enzymes. Intermediates in the FR-900098 biosynthetic pathway are as follows: I, phosphoenolpyruvate; II, phosphonopyruvate; III, 2-phosphonomethylmalate; IV, 3-phosphonomethylmalate; V, 2-oxo-4-phosphonobutyrate; VI, 2-amino-4-phosphonobutyrate; VII, CMP-5'-3-aminopropylphosphonate; VIII, CMP-5'-N-hydroxy-3-aminopropylphosphonate; IX. CMP-5'-FR-900098.
